Organism: Burkholderia cenocepacia (strain HI2424)

Sub-pathway: (R)-pantoate from 3-methyl-2-oxobutanoate
Step 1 of 2: 3-methyl-2-oxobutanoate hydroxymethyltransferase 1, gene panB1 (Bcen2424_0755), UniProt A0K4T1, EC 2.1.2.11
  (6R)-5,10-methylene-5,6,7,8-tetrahydrofolate + 3-methyl-2-oxobutanoate + H2O = 2-dehydropantoate + (6S)-5,6,7,8-tetrahydrofolate [RHEA:11824]
  Cofactors: Mg(2+)
  Location: Cytoplasm
  Evidence for the pathway: by sequence model
Step 1 of 2: 3-methyl-2-oxobutanoate hydroxymethyltransferase 2, gene panB2 (Bcen2424_3447), UniProt A0AXR0, EC 2.1.2.11
  (6R)-5,10-methylene-5,6,7,8-tetrahydrofolate + 3-methyl-2-oxobutanoate + H2O = 2-dehydropantoate + (6S)-5,6,7,8-tetrahydrofolate [RHEA:11824]
  Cofactors: Mg(2+)
  Location: Cytoplasm
  Evidence for the pathway: by sequence model

Sub-pathway: beta-alanine from L-aspartate
Step 1 of 1: Aspartate 1-decarboxylase, gene panD (Bcen2424_2443), UniProt A0K9L6, EC 4.1.1.11
  L-aspartate + H(+) = beta-alanine + CO2 [RHEA:19497]
  Cofactors: pyruvate
  Location: Cytoplasm
  Evidence for the pathway: by sequence model

Sub-pathway: (R)-pantothenate from (R)-pantoate and beta-alanine
Step 1 of 1: Pantothenate synthetase, gene panC (Bcen2424_2442), UniProt A0K9L5, EC 6.3.2.1
  (R)-pantoate + beta-alanine + ATP = (R)-pantothenate + AMP + diphosphate + H(+) [RHEA:10912]
  Location: Cytoplasm
  Function: Catalyzes the condensation of pantoate with beta-alanine in an ATP-dependent reaction via a pantoyl-adenylate intermediate.
  Evidence for the pathway: by sequence model

Pathway: (R)-pantothenate biosynthesis (cofactor biosynthesis) in Burkholderia cenocepacia (strain HI2424).
